# COVINGTON_AUXIN_NOT-RHYTHMIC_UP

Organism: Arabidopsis thaliana
Source: PlantGSEA

Induced by auxin in expressed but Not Rhythmic (Table S3 PubmedID:17683202)

The circadian clock plays a pervasive role in the temporal regulation of plant physiology, environmental responsiveness, and development. In contrast, the phytohormone auxin plays a similarly far-reaching role in the spatial regulation of plant growth and development. Went and Thimann noted 70 years ago that plant sensitivity to auxin varied according to the time of day, an observation that they could not explain. Here we present work that explains this puzzle, demonstrating that the circadian clock regulates auxin signal transduction. Using genome-wide transcriptional profiling, we found many auxin-induced genes are under clock regulation. We verified that endogenous auxin signaling is clock regulated with a luciferase-based assay. Exogenous auxin has only modest effects on the plant clock, but the clock controls plant sensitivity to applied auxin. Notably, we found both transcriptional and growth responses to exogenous auxin are gated by the clock. Thus the circadian clock regulates some, and perhaps all, auxin responses. Consequently, many aspects of plant physiology not previously thought to be under circadian control may show time-of-day¨Cspecific sensitivity, with likely important consequences for plant growth and environmental responses

Genes (226):
BAS1, IAA13, PIP5K1, AT3G42800, IAA19, ACR7, AT5G64780, AT3G50340, CSLC04, sks17, SPL13A, AT5G45280, AT2G18690, AT5G50760, AT1G36940, AT5G48540, AT1G29660, AT2G41640, DIC2, HAE, sks5, AT3G13430, AT4G38840, CEJ1, UGT73B4,
AT5G66080, AT3G49220, emb2742, BEE2, AT5G27760, AT1G43910, AT5G45950, PERK9, CNI1, SAUR15, AT3G03170, EXLA2, GPAT3, AT2G28400, WRKY33, ADT4, AT1G59740, AT5G67430, CYP81D8, LBD41, PUB25, AT1G68810, RAB18, IQD11, AT1G70550,
AGP18, CZF1, BSK6, AT5G66310, RALF1, AT5G10695, AT2G39130, RGF9, AtIPCS2, MSS3, BRH1, AGK2, LBD18, AT3G60260, AT4G27280, AT4G37295, XTH19, IAA1, AT1G34750, BAT1, AT3G62110, AT5G03490, BUD2, EDA21, HAT2,
ZF14, XTH18, AT1G22510, SPL13B, AAP6, SAUR28, ERF4, MUB4, AT2G32210, BDG1, AT5G06930, AT2G18210, PUB26, IAA9, AT1G62045, HAT3, AT5G38710, GILP, NUDT7, RABA4B, LEA18, NST-K1, HB33, AT1G21830, NPY5,
AT1G15010, AT3G26760, PROT2, AT1G34110, SMO1-1, AT5G41400, MAPKKK14, AT3G26470, NAC062, SETH6, GA20OX2, AT4G27350, BNQ2, AT5G47800, LBD16, NHL3, AT1G32690, AT2G39870, AT2G32190, ACS6, XTR6, AT1G60730, XTH33, AT1G02360, AT1G60010,
AT4G32350, AT1G19020, CLE44, KCS1, CPK28, WAT1, ESE3, UCP5, AT4G17350, IAA7, GSTU11, IAA11, AT1G62770, AT2G41820, AT3G23090, AT3G04640, BHLH32, AT2G41730, RDUF2, AT4G10160, AT1G17620, NKS1, bZIP, HAT1, SQE2,
GA2OX6, AT4G22530, TCH4, AT3G50900, RALFL22, PBP1, HMT-1, AT2G24300, AT4G32460, LUP1, ST2B, AT4G10150, BRL3, UGD2, AT4G36500, WRKY6, RABA4a, AT1G68620, SYP122, ATSIK, AT1G09250, DRT100, AT1G30820, AT2G32580, AT3G13000,
NANA, AT5G25170, AT5G64250, XTH8, PUB23, AT4G13180, AT4G22560, GH3.3, AT4G04990, ACL5, AT4G18970, BEE1, AT1G76240, AT2G35880, TCH2, PRA1.B6, AT4G02410, SDR3, IBH1, RGF6, UGT73B5, AT2G32560, AT1G72790, SYP121, AT1G65920,
AT1G13670, SUFE2, AT5G22860, AT5G39580, AT3G26910, AT3G10720, AT2G41380, BRI1, CDI, CPK4, AT3G17090, AT4G35320, AT1G64405, AT2G43590, ckl10, NHX4, AT3G50350, AT3G07010, AT4G34760, SDR5, AT4G19460, AT1G23340, AT5G12940, ENODL8, XTH17,
AT4G28703

Authors: Liming Lai and Xijin Ge
Collection: Literature
